Type: protein
Organism: Homo sapiens

Curated causal relations that act on it:
1. GDNF (Glial cell line-derived neurotrophic factor) increases the expression of [this protein] by transcriptional regulation (indirect).
  Evidence (PMID 15212950; Rattus norvegicus, neural stem cell): We characterize the network of 43 genes induced by GDNF overproduction of neuronal progenitor cells (ST14A), which mainly regulate migration and differentiation of neuronal progenitor cells.Laminin, Mpl3, [this protein], Bin1, Id1, Id2, Id3, neuregulin1, the ephrinB2-receptor, neuritin, focal adhesion kinase (FAK), Tc10, Pdpk1, clusterin, GTP-cyclooxygenase1, and follistatin are genes up-regulated by GDNF overexpression.

Regulated entity: ALCAM
Identifier: Q13740
Protein name: CD166 antigen